interferon α/β  receptor 1
Class: catalytic receptor
Family: Interferon receptor family
Genes: human IFNAR1; mouse Ifnar1; rat Ifnar1

Ligands:
Endogenous: IFN-β [IFNB1] (agonist; pKd 7.8; human; PMID 29311663)
Approved drug: peginterferon alfa-2b (agonist, selective; human; PMID 10607680)
Approved drug: anifrolumab (antibody, binding; pKd 10.0; human)